Reactions and enzymes of one metabolic pathway
1. (5Z,13E)-(15S)-9alpha,11alpha-epidioxy-15-hydroxyprosta-5,13-dienoate = (5Z,13E)-(15S)-9alpha,11alpha-epoxy-15-hydroxythromboxa-5,13-dienoate
   enzyme: thromboxane-A synthase (EC 5.3.99.5) [Homo sapiens CYP2S1, TBXAS1; Mus musculus Cyp2s1, Tbxas1]
   note: natural substrates
   ids: KEGG R02268; MetaCyc THROMBOXANE-A-SYNTHASE-RXN; BRENDA BR12
2. (5Z,13E)-(15S)-9alpha,11alpha-epidioxy-15-hydroxyprosta-5,13-dienoate = (5Z,13E)-(15S)-11alpha,15-dihydroxy-9-oxoprosta-5,13-dienoate
   enzyme: prostaglandin-E synthase (EC 5.3.99.3) [Homo sapiens PTGES2, PTGES, PTGES3; Mus musculus Ptges2, Ptges, Ptges3]
   note: natural substrates
   ids: KEGG R02265; MetaCyc PROSTAGLANDIN-E-SYNTHASE-RXN; SABIO-RK 2232; BRENDA BR48832
3. (5Z,13E,15S)-11alpha,15-dihydroxy-9-oxoprost-5,13-dienoate + NAD+ = (5Z,13E)-11alpha-hydroxy-9,15-dioxoprost-5,13-dienoate + NADH + H+
   enzyme: 15-hydroxyprostaglandin dehydrogenase (NAD+) (EC 1.1.1.141) [Homo sapiens HPGD; Mus musculus Hpgd]; prostaglandin-E2 9-reductase (EC 1.1.1.189) [Homo sapiens CBR1; Mus musculus Cbr1]
   note: natural substrates
   ids: KEGG R02580; MetaCyc 1.1.1.141-RXN; SABIO-RK 2487; BRENDA BR29207
4. (15S)-15-hydroxy-5,8,11-cis-13-trans-icosatetraenoate + NADP+ = 15-oxo-5,8,11-cis-13-trans-icosatetraenoate + NADPH + H+
   enzyme:  (EC 1.1.1); 15-hydroxyicosatetraenoate dehydrogenase (EC 1.1.1.232) [Homo sapiens HPGD; Mus musculus Hpgd]
   note: natural substrates
   ids: KEGG R04518; MetaCyc 1.1.1.232-RXN,RXN-23431; BRENDA BR29270
5. (5Z,13E)-(15S)-9alpha,15-dihydroxy-11-oxoprosta-5,13-dienoate + NADP+ = (5Z,13E)-9alpha-hydroxy-11,15-dioxoprosta-5,13-dienoate + NADPH + H+
   enzyme: prostaglandin-E2 9-reductase (EC 1.1.1.189) [Homo sapiens CBR1; Mus musculus Cbr1]; 15-hydroxyprostaglandin-D dehydrogenase (NADP+) (EC 1.1.1.196) [Homo sapiens CBR1; Mus musculus Cbr1]
   note: natural substrates
   ids: KEGG R02800; MetaCyc 1.1.1.196-RXN; BRENDA BR33662
6. (5Z,13E)-(15S)-6,9alpha-epoxy-11alpha,15-dihydroxyprosta-5,13-dienoate + NADP+ = (5Z,13E)-6,9alpha-epoxy-11alpha-hydroxy-15-oxoprosta-5,13-dienoate + NADPH + H+
   enzyme: 15-hydroxyprostaglandin-D dehydrogenase (NADP+) (EC 1.1.1.196) [Homo sapiens CBR1; Mus musculus Cbr1]; 15-hydroxyprostaglandin-I dehydrogenase (NADP+) (EC 1.1.1.231)
   note: natural substrates
   ids: KEGG R03520; MetaCyc 1.1.1.231-RXN; BRENDA BR33677
7. (5Z,13E)-(15S)-9alpha,11alpha,15-trihydroxyprosta-5,13-dienoate + NADP+ = (5Z,13E)-(15S)-11alpha,15-dihydroxy-9-oxoprosta-5,13-dienoate + NADPH + H+
   enzyme: carbonyl reductase (NADPH) (EC 1.1.1.184) [Homo sapiens CBR1, CBR3, DHRS4; Mus musculus Cbr1, Cbr2, Cbr3, Dhrs4]; prostaglandin-E2 9-reductase (EC 1.1.1.189) [Homo sapiens CBR1; Mus musculus Cbr1]; 15-hydroxyprostaglandin dehydrogenase (NADP+) (EC 1.1.1.197) [Homo sapiens CBR1; Mus musculus Cbr1]
   note: natural substrates
   ids: KEGG R02581; MetaCyc PROSTAGLANDIN-E2-9-REDUCTASE-RXN; SABIO-RK 2488; BRENDA BR36706
8. arachidonate + O2 = (5Z,8Z,10E,14Z)-(12S)-12-hydroperoxyicosa-5,8,10,14-tetraenoate
   enzyme: arachidonate 12-lipoxygenase (EC 1.13.11.31) [Homo sapiens ALOX12, ALOX15; Mus musculus Alox12, Alox15, Alox12e]
   note: natural substrates
   ids: KEGG R01596; MetaCyc ARACHIDONATE-12-LIPOXYGENASE-RXN; SABIO-RK 1745; BRENDA BR37067
9. arachidonate + reduced acceptor + 2 O2 = prostaglandin H2 + acceptor + H2O
   enzyme: prostaglandin-endoperoxide synthase (EC 1.14.99.1) [Homo sapiens PTGS1, PTGS2; Mus musculus Ptgs1, Ptgs2]
   note: multi-step reaction (dioxygenase x2 and peroxidase, see R01590+R00073); natural substrates, multi-step reaction
   ids: KEGG R01599; MetaCyc PROSTAGLANDIN-ENDOPEROXIDE-SYNTHASE-RXN; SABIO-RK 1747; BRENDA BR40396,BS386235
10. arachidonate + O2 = (5Z,8Z,11Z,13E)-(15S)-15-hydroperoxyicosa-5,8,11,13-tetraenoate
   enzyme: linoleate 13S-lipoxygenase (EC 1.13.11.12) [Homo sapiens ALOX15; Mus musculus Alox15; Arabidopsis thaliana LOX2, LOX3, LOX4, LOX6]; arachidonate 15-lipoxygenase (EC 1.13.11.33) [Homo sapiens ALOX12, ALOX15, ALOX15B; Mus musculus Alox12, Alox15]
   note: natural substrates
   ids: KEGG R01593; MetaCyc ARACHIDONATE-15-LIPOXYGENASE-RXN; SABIO-RK 1742; BRENDA BR47601
11. arachidonate + O2 = (6E,8Z,11Z,14Z)-(5S)-5-hydroperoxyicosa-6,8,11,14-tetraenoate
   enzyme: arachidonate 5-lipoxygenase (EC 1.13.11.34) [Homo sapiens ALOX5; Mus musculus Alox5]
   note: first step of two-step reaction (R08527, R01595+R03058)   subsequently R03058; natural substrates
   ids: KEGG R01595; MetaCyc ARACHIDONATE-5-LIPOXYGENASE-RXN; SABIO-RK 1744; BRENDA BR49525
12. arachidonate + O2 = (5Z,9E,11Z,14Z)-(8R)-8-hydroperoxyicosa-5,9,11,14-tetraenoate
   enzyme: arachidonate 8-lipoxygenase (EC 1.13.11.40)
   note: natural substrates
   ids: KEGG R01594; BRENDA BR40471
13. leukotriene C4 = leukotriene A4 + glutathione
   enzyme: leukotriene-C4 synthase (EC 4.4.1.20) [Homo sapiens GSTM4, LTC4S, MGST2, MGST3; Mus musculus Gstm4, Ltc4s, Mgst2, Mgst3]
   note: natural substrates
   ids: KEGG R03059; MetaCyc LEUKOTRIENE-C4-SYNTHASE-RXN; SABIO-RK 8569; BRENDA BR48007
14. leukotriene C4 + H2O = leukotriene D4 + L-glutamate
   enzyme: leukotriene-C4 hydrolase (EC 3.4.19.14) [Homo sapiens GGT1, GGT5; Mus musculus Ggt1, Ggt5]
   note: natural substrates
   ids: MetaCyc RXN-12825; BRENDA BR49989
15. (5Z,9E,14Z)-(8xi,11R,12S)-11,12-epoxy-8-hydroxyicosa-5,9,14-trienoate + H2O = (5Z,9E,14Z)-(8xi,11xi,12S)-8,11,12-trihydroxyicosa-5,9,14-trienoate
   enzyme: hepoxilin-epoxide hydrolase (EC 3.3.2.7)
   note: natural substrates
   ids: KEGG R04609,R07036; MetaCyc HEPOXILIN-EPOXIDE-HYDROLASE-RXN; BRENDA BR48210
16. a hydroperoxyicosatetraenoate = an oxoicosatetraenoate + H2O
   enzyme: hydroperoxy icosatetraenoate dehydratase (EC 4.2.1.152) [Homo sapiens CYP1A1, CYP1A2, CYP1B1, CYP2S1, ALOXE3, PTGIS, TBXAS1; Mus musculus Cyp1a1, Cyp1a2, Cyp1b1, Cyp2s1, Aloxe3, Ptgis, Tbxas1]; hydroperoxy icosatetraenoate isomerase (EC 5.4.4.7) [Homo sapiens CYP2J2, ALOXE3; Mus musculus Aloxe3]
   note: natural substrates
   ids: MetaCyc RXN-14946; BRENDA BR51056
17. (5Z,13E,15S)-9alpha,11alpha-epidioxy-15-hydroxyprosta-5,13-dienoate = (5Z,13E,15S)-6,9alpha-epoxy-11alpha,15-dihydroxyprosta-5,13-dienoate
   enzyme: prostaglandin-I synthase (EC 5.3.99.4) [Homo sapiens PTGIS; Mus musculus Ptgis]
   note: natural substrates
   ids: KEGG R02267; MetaCyc PROSTAGLANDIN-I-SYNTHASE-RXN; SABIO-RK 2234; BRENDA BR6442
18. (5Z,13E,15S)-9alpha,11alpha-epidioxy-15-hydroxyprosta-5,13-dienoate = (5Z,13E,15S)-9alpha,15-dihydroxy-11-oxoprosta-5,13-dienoate
   enzyme: Prostaglandin-D synthase (EC 5.3.99.2) [Homo sapiens HPGDS, PTGDS; Mus musculus Hpgds, Ptgds]; prostaglandin-E synthase (EC 5.3.99.3) [Homo sapiens PTGES2, PTGES, PTGES3; Mus musculus Ptges2, Ptges, Ptges3]; prostaglandin-I synthase (EC 5.3.99.4) [Homo sapiens PTGIS; Mus musculus Ptgis]
   note: natural substrates
   ids: KEGG R02266; MetaCyc PROSTAGLANDIN-D-SYNTHASE-RXN; SABIO-RK 2233; BRENDA BR9
19. prostaglandin F2alpha + NAD+ = 15-ketoprostaglandin F2alpha + NADH + H+
   enzyme: 15-hydroxyprostaglandin dehydrogenase (NAD+) (EC 1.1.1.141) [Homo sapiens HPGD; Mus musculus Hpgd]; 15-hydroxyprostaglandin-I dehydrogenase (NADP+) (EC 1.1.1.231)
   note: natural substrates
   ids: KEGG R02683; MetaCyc RXN-21138; BRENDA BS187205
20. prostaglandin D2 + NADPH + H+ = prostaglandin 9alpha,11beta-F2 + NADP+
   enzyme: trans-1,2-dihydrobenzene-1,2-diol dehydrogenase (EC 1.3.1.20) [Homo sapiens AKR1C1, AKR1C2, DHDH; Mus musculus Dhdh]; no enzyme assigned; prostaglandin-F synthase (EC 1.1.1.188) [Homo sapiens AKR1C3]; 3alpha(17beta)-hydroxysteroid dehydrogenase (NAD+) (EC 1.1.1.239) [Homo sapiens AKR1C3, HSD17B2, HSD17B8, HSD17B6, HSD17B10; Mus musculus Hsd17b2, Hsd17b8, Hsd17b6, Hsd17b10]; 17beta-estradiol 17-dehydrogenase (EC 1.1.1.62) [Homo sapiens AKR1C1, AKR1C2, AKR1C3, AKR1C4, HSD17B11, HSD17B12, HSD17B13, HSD17B1, HSD17B2, HSD17B3, HSD17B7, HSD17B8; Mus musculus Hsd17b11, Hsd17b12, Hsd17b13, Hsd17b1, Hsd17b2, Hsd17b3, Hsd17b7, Hsd17b8, Dhrs11, Hsd17b6, Hsd17b10]
   note: natural substrates
   ids: KEGG R02799; MetaCyc RXN-23402; SABIO-RK 7733; BRENDA BS371126
21. 15-ketoprostaglandin E2 + NADPH + H+ = 13,14-dihydro-15-keto-prostaglandin E2 + NADP+
   enzyme: 13,14-dehydro-15-oxoprostaglandin 13-reductase (EC 1.3.1.48) [Homo sapiens PTGR1, PTGR2, PTGR3; Mus musculus Ptgr1, Ptgr2, Ptgr3]
   note: natural substrates
   ids: KEGG R04557; MetaCyc 15-OXOPROSTAGLANDIN-13-REDUCTASE-RXN; SABIO-RK 10868; BRENDA BS395315
22. (5Z,8Z,14Z)-11,12-epoxyeicosa-5,8,14-trienoic acid + H2O = (5Z,8Z,14Z)-11,12-dihydroxyeicosa-5,8,14-trienoic acid
   enzyme: soluble epoxide hydrolase (EC 3.3.2.10) [Homo sapiens EPHX3, EPHX2; Mus musculus Ephx3, Ephx2; Saccharomyces cerevisiae S288C LAP2; Arabidopsis thaliana LKHA4]; microsomal epoxide hydrolase (EC 3.3.2.9) [Homo sapiens EPHX1; Mus musculus Ephx1]
   note: natural substrates
   ids: KEGG R07109; MetaCyc RXN-23425; SABIO-RK 7612; BRENDA BS403051
23. thioredoxin + (5Z,9alpha,11alpha,13E,15S)-9,11-epidioxy-15-hydroxy-prosta-5,13-dienoate = thioredoxin disulfide + (5Z,9alpha,11alpha,13E,15S)-9,11,15-trihydroxyprosta-5,13-dienoate
   enzyme: prostamide/prostaglandin F2alpha synthase (EC 1.11.1.20) [Homo sapiens PRXL2B; Mus musculus Prxl2b]
   note: natural substrates
   ids: MetaCyc RXN-12122; SABIO-RK 15153; BRENDA BR49412
24. (10R)-hydroxy-(11S,12S)-epoxy-(5Z,8Z,14Z)-eicosatrienoic acid + H2O = (10R,11R,12S)-trihydroxy-(5Z,8Z,14Z)-eicosatrienoic acid
   enzyme: soluble epoxide hydrolase (EC 3.3.2.10) [Homo sapiens EPHX3, EPHX2; Mus musculus Ephx3, Ephx2; Saccharomyces cerevisiae S288C LAP2; Arabidopsis thaliana LKHA4]
   note: natural substrates
   ids: BRENDA BS415478
25. 5-hydroperoxyeicosatetraenoic acid + 2 GSH = 5-hydroxyeicosatetraenoic acid + GSSG + H2O
   enzyme: prostaglandin-E synthase (EC 5.3.99.3) [Homo sapiens PTGES2, PTGES, PTGES3; Mus musculus Ptges2, Ptges, Ptges3]; glutathione peroxidase (EC 1.11.1.9) [Homo sapiens CP, GPX1, GPX2, GPX3, GPX4, GPX6; Mus musculus Cp, Gpx1, Gpx2, Gpx3, Gpx4, Gpx6; Saccharomyces cerevisiae S288C GRX1, GRX2, GPX1, URE2; Escherichia coli K-12 btuE; Arabidopsis thaliana GPX2, GPX3, GPX4, GPX5, GPX7, GPX8]
   note: natural substrates
   ids: BRENDA BS261217
26. (6E,8Z,11Z,14Z)-(5S)-5-hydroperoxyicosa-6,8,11,14-tetraenoate = leukotriene A4 + H2O
   enzyme: arachidonate 5-lipoxygenase (EC 1.13.11.34) [Homo sapiens ALOX5; Mus musculus Alox5]
   note: second step of two-step reaction (R08527, R01595+R03058)   following after R01595; The product of the second reaction, (7E,9E,11Z,14Z)-(5S,6S)-5,6 epoxyicosa-7,9,11,14-tetraenoate, is leukotriene A(4).; natural substrates
   ids: KEGG R03058; MetaCyc RXN-8647; BRENDA BR49526
Gene names in square brackets are Swiss-Prot proteins with that EC number.

Pathway: arachidonic acid metabolism (BRENDA pathway; reactions matched in BKMS-react)